Pathway figure: MicroRNA regulation of lymphocyte tolerance and autoimmunity
Paper: MicroRNA regulation of lymphocyte tolerance and autoimmunity. Laura J. Simpson, et al. J Clin Invest. 2015 Jun 1;125(6):2242-2249. PMC4497751, F2
Candidate Homo sapiens genes, from OCR of the figure and alias matching: GAB1, PTPN22, PDK1, BTK, PTEN, PHLPP2, TSC1, TSC2, BAD, MTOR
Candidate Mus musculus genes, from OCR of the figure and alias matching: Gab1, Ptpn22, Pdk1, Btk, Pten, Phlpp2, Tsc1, Tsc2, It, Bad, Mtor

Caption: PI3K inhibitors are currently in clinical trials for acute and advanced leukemia (ClinicalTrials.gov identifiers NCT01756118 and NCT01396499), B and T cell lymphoma (NCT02049541, NCT02017613, NCT01693614, NCT01282424, NCT01796470, NCT02367040, NCT01306643, NCT01719250, NCT01088048, NCT02258555, NCT01300026, and NCT01705847), asthma (NCT01653756), and allergic rhinitis (NCT01066611 and NCT00836914), and preclinical data support their therapeutic potential in autoimmune diseases, as well (). The immune system is highly sensitive to manipulation of PI3K signaling, and this pathway is subject to several layers of regulation that permit fine-tuning of signal output. Just a two-fold change in PI3K signal activity through Akt is sufficient to alter lymphocyte homeostasis and induce autoimmunity in mice (). This degree of fine-tuning falls well within the range of regulation mediated by miRNAs. The PI3K pathway is strictly regulated by the phosphatases PTEN and SHIP, which dephosphorylate PI3K products and/or limit substrate availability. PTEN is a prominent target of many miRNAs (miR-17~92 and miR-181 family members) in many different immune cell types (Th1, Th2, Th17, Tfh, CD8 T cells, and B cells). SHIP is a prominent target of miR-155 and appears to play an important role in its proinflammatory functions in several cell lineages. miRNAs also modulate PI3K signaling by targeting downstream signaling mediators and inhibitors. Understanding which miRNAs are expressed in specific cell types, as well as understanding the varying limiting roles played by their targets, will lead to a more comprehensive understanding of miRNA regulation of cell fates and behaviors.
